MNXR107907: 21-hydroxysteroid:NAD+ 21-oxidoreductase

Reaction: NADH + H(+) + Pregnan-21-al = Pregnan-21-ol + NAD(+)
Mass and charge balanced.
Compounds:
- NADH (MNXM10; chebi:57945), C21H27N7O14P2, charge -2, SMILES NC(=O)C1=CN([C@@H]2O[C@H](COP(=O)([O-])OP(=O)([O-])OC[C@H]3O[C@@H](N4C=NC5=C4N=CN=C5N)[C@H](O)[C@@H]3O)[C@@H](O)[C@H]2O)C=CC1
- H(+) (MNXM1; mnx:PROTON), H, charge 1, SMILES [H+]
- Pregnan-21-al (MNXM2418; keggC:C00891), C21H34O, charge 0, SMILES C[C@]12CCCC[C@H]1CC[C@@H]1[C@@H]2CC[C@]2(C)[C@@H](CC=O)CC[C@@H]12
- Pregnan-21-ol (MNXM2419; keggC:C00892), C21H36O, charge 0, SMILES C[C@]12CCCC[C@H]1CC[C@@H]1[C@@H]2CC[C@]2(C)[C@@H](CCO)CC[C@@H]12
- NAD(+) (MNXM8; chebi:57540), C21H26N7O14P2, charge -1, SMILES NC(=O)C1=CC=C[N+]([C@@H]2O[C@H](COP(=O)([O-])OP(=O)([O-])OC[C@H]3O[C@@H](N4C=NC5=C4N=CN=C5N)[C@H](O)[C@@H]3O)[C@@H](O)[C@H]2O)=C1
EC numbers: 1.1.1.150 (21-hydroxysteroid dehydrogenase (NAD(+)))

The same reaction in each source database:
- KEGG R03043 (21-hydroxysteroid:NAD+ 21-oxidoreductase): Pregnan-21-ol + NAD+ <=> Pregnan-21-al + NADH + H+
- MetaCyc 1.1.1.150-RXN: NAD+ + pregnan-21-ol = H+ + NADH + pregnan-21-al
- Rhea 11448: pregnan-21-ol + NAD(+) = pregnan-21-al + NADH + H(+)
- ModelSEED rxn02179 (21-Hydroxysteroid:NAD+ 21-oxidoreductase; 21-hydroxysteroid dehydrogenase (NAD); 21-hydroxysteroid dehydrogenase (NAD+); 21-hydroxysteroid:NAD+ 21-oxidoreductase; R03043): NAD + Pregnan-21-ol = NADH + H+ + Pregnan-21-al
